MNXR192981: reaction in the MetaNetX namespace

Reaction: a 2-methylthiocytosine32 in tRNA + 2-oxoglutarate + O2 = formaldehyde + CO2 + succinate + a 2-thiocytosine32 in tRNA
Mass and charge balanced.
Compounds:
- a 2-methylthiocytosine32 in tRNA (MNXM1133940; metacycM:A-2-METHYLTHIOCYTOSINE32-IN-TRNA), C10H13N3O10P2S*2, charge -2, SMILES [*]OP(=O)([O-])OC[C@H]1O[C@@H](N2C=CC(=N)N=C2SC)[C@H](O)[C@@H]1OP(=O)([O-])O[*]
- 2-oxoglutarate (MNXM1368744; chebi:16810), C5H4O5, charge -2, SMILES O=C([O-])CCC(=O)C(=O)[O-]
- O2 (MNXM735438; chebi:15379), O2, charge 0, SMILES O=O
- formaldehyde (MNXM1364673; chebi:16842), CH2O, charge 0, SMILES [H]C([H])=O
- CO2 (MNXM13; chebi:16526), CO2, charge 0, SMILES O=C=O
- succinate (MNXM25; chebi:30031), C4H4O4, charge -2, SMILES O=C([O-])CCC(=O)[O-]
- a 2-thiocytosine32 in tRNA (MNXM743744; metacycM:2-Thiocytosine-32-In-tRNAs), C9H11N3O10P2S*2, charge -2, SMILES [*]OP(=O)([O-])OC[C@H]1O[C@@H](N2C=CC(N)=NC2=S)[C@H](O)[C@@H]1OP(=O)([O-])O[*]
EC numbers: 1.14.11

The same reaction in each source database:
- MetaCyc RXN-21236: a 2-methylthiocytosine32 in tRNA + 2-oxoglutarate + dioxygen => a 2-thiocytosine32 in tRNA + formaldehyde + succinate + CO2
